Haecon_GEMv05: Androgen metabolism
Organism: Haemonchus contortus
6 reactions and 8 genes.

1. testosterone:NADP+ 17-oxidoreductase (MAR01973), EC 1.1.1.62, 1.1.1.64
   4-androstene-3,17-dione + H+ + NADPH -> NADP+ + testosterone  (cytosol)
   Genes: V3C99_001435 or V3C99_015840 or V3C99_019223
   Evidence: PMID 2197970, 8547185, 8075637, 9536209, 10049998

2. dihydrotestosterone:NADP+ delta4-oxidoreductase (MAR01976), EC 1.3.1.22
   H+ + NADPH + testosterone -> 5-alpha-dihydrotestosterone + NADP+  (cytosol)
   Genes: V3C99_003103 or V3C99_016023
   Evidence: PMID 2339109, 1944596, 9208814, 17986282, 9536209

3. testosterone:NADP+ 17-oxidoreductase (MAR01974), EC 1.1.1.62, 1.1.1.64
   4-androstene-3,17-dione + H+ + NADPH -> NADP+ + testosterone  (endoplasmic reticulum)
   Genes: V3C99_001435 or V3C99_015840 or V3C99_019223
   Evidence: PMID 10049998

4. dihydrotestosterone:NADP+ delta4-oxidoreductase (MAR01977), EC 1.3.1.22
   H+ + NADPH + testosterone -> 5-alpha-dihydrotestosterone + NADP+  (endoplasmic reticulum)
   Genes: V3C99_003103 or V3C99_016023
   Evidence: PMID 2339109, 1944596, 9208814, 17986282, 9536209

5. 5alpha-androstane-3,17-dione:NADP+ delta4-oxidoreductase (MAR02014), EC 1.3.1.3, 1.3.99.6
   4-androstene-3,17-dione + H+ + NADPH <-> 5alpha-androstane-3,17-dione + NADP+  (cytosol)
   Genes: V3C99_000626 or V3C99_006736 or V3C99_007720

6. 5alpha-androstane-3,17-dione:NADP+ delta4-oxidoreductase (MAR02015), EC 1.3.1.22
   4-androstene-3,17-dione + H+ + NADPH <-> 5alpha-androstane-3,17-dione + NADP+  (endoplasmic reticulum)
   Genes: V3C99_003103 or V3C99_016023

Genes: V3C99_001435, V3C99_015840, V3C99_019223, V3C99_003103, V3C99_016023, V3C99_000626, V3C99_006736, V3C99_007720